Pathway figure: Potential role of the receptor for advanced glycation end-products (RAGE)-ligand system in the pathophysiology of aortic aneurysms
Paper: Reasons to Investigate the Soluble Receptor for Advanced Glycation End-Product (sRAGE) Pathway in Aortic Disease. Abdullah Sarkar, et al. Aorta (Stamford). 2013 Aug;1(3):210-217. PMC4750919, F3

Caption: The potential role of the receptor for advanced glycation end-products (RAGE)-ligand system in the pathophysiology of aortic aneurysms. (1) Ligands that bind to the RAGE receptor, such as AGEs, S100, HMGB1, amyloid B, etc., primarily induce inflammation. An activated transmembrane RAGE receptor induces cytokine activation and genetic transcription within the cell. (2) Other factors, such as hypertension, matrix metalloproteinases, atherosclerosis, etc., play a role in the pathogenesis of aortic aneurysms. (3) All these factors activate the inflammatory cascade and produce an inflammatory response of the aorta. *RAGE-ligand interaction seems to accelerate the pathogenesis through amplifying signal transduction. (4) Soluble receptor for advanced glycation end-products (sRAGE) is produced by cleavage of a full-length RAGE receptor or alternative splicing of the RAGE mRNA. In the circulation, sRAGE may exert inverse influences to RAGE-induced damage.
